One subsystem of Ankrah2021 - Genome scale metabolic model of Drosophila gut microbe Lactobacillus plantarum (BioModels MODEL2002040006), a genome-scale metabolic model of Lactiplantibacillus plantarum: 3 reactions and 3 genes.

reaction | equation | compartment | EC | gene rule | PMID
Glucosamine-6-phosphate deaminase | D-Glucosamine 6-phosphate + H2O → D-Fructose 6-phosphate + Ammonium | cytoplasm | 3.5.99.6 | LpDm1_2215 | -
N-Acetylneuraminate lyase | N-Acetylneuraminate → N-Acetyl-D-mannosamine + Pyruvate | cytoplasm | 4.1.3.3 | no_DmCS_equivalent | -
AMANAPE | N-Acetyl-D-mannosamine 6-phosphate → N-Acetyl-D-glucosamine 6-phosphate | cytoplasm | 5.1.3.9 | LpDm1_0986 | -

Subsystem: Amino sugar and nucleotide sugar metabolism